Pathway figure: Schematic illustration of distal EA mechanisms of analgesia in CFA-induced inflammatory pain
Paper: Distal Electroacupuncture at the LI4 Acupoint Reduces CFA-Induced Inflammatory Pain via the Brain TRPV1 Signaling Pathway. Chia-Ming Yen, et al. Int J Mol Sci. 2019 Sep;20(18):4471. PMC6769885, Figure 8
Candidate Homo sapiens genes, from OCR of the figure and alias matching: SCN9A, SCN10A, EIF2AK3, TRPV1

Caption: Schematic illustration of distal EA mechanisms of analgesia in CFA-induced inflammatory pain. Summary diagram of how distal EA and TRPV1 are crucial for inflammatory pain and related mechanisms. Our results suggest that distal EA can reduce inflammatory pain through brain mechanisms.
